Glycan: (2,6dlyxHex3Me)1 (Glc)1
KEGG glycan G08891

[Properties]
* Mass: 324.3
* Composition: (2,6dlyxHex3Me)1 (Glc)1

[Cross-references]
* CCSD
* GlyTouCan: G83906XE
* JCGGDB: JCGG-STR014338
